HCMV membrane glycoprotein US3
KEGG ortholog K22787
Symbol: US3

[Pathways]
Human cytomegalovirus infection (map05163)

[Networks]
Human cytomegalovirus (HCMV) (nt06167)
HCMV US3/10 to antigen processing and presentation by MHC class I molecules (N00419)

[Functional classification]
KEGG Orthology (KO) > Brite Hierarchies > Viral protein families > Viral proteins
Viral proteins > dsDNA viruses > Human cytomegalovirus (Human herpesvirus 5)

[References]
Jones TR et al. Human cytomegalovirus US3 impairs transport and maturation of major histocompatibility complex class I heavy chains. Proc Natl Acad Sci U S A 93:11327-33 (1996) PMID:8876135
